A drug

## Efficacy
Prophylactic (tetanus)

The drug described above: Polyethylene glycol treated human anti-tetanus immunoglobulin
KEGG drug D08782
Also called: Tetanobulin-IH (TN)

## Classification
Anatomical Therapeutic Chemical (ATC) classification > J ANTIINFECTIVES FOR SYSTEMIC USE > J06 IMMUNE SERA AND IMMUNOGLOBULINS > J06B IMMUNOGLOBULINS > J06BB Specific immunoglobulins > J06BB02 Tetanus immunoglobulin
Therapeutic category of drugs in Japan > 6  Agents against pathologic organisms and parasites > 63  Biological preparations > 634  Human blood preparations > 6343  Plasma preparations

## Comment
Therapeutic category: 6343
ATC code: J06BB02
Chemical structure group: DG00670
Product (DG00670): D08782<JP> D08791<JP> D08801<JP>

## Cross-references
PubChem: 96025465
